Drug group: Dacarbazine
KEGG drug group DG00680

Class:
- Antineoplastic
- DG01677  Alkylating agent

Members:
- D00288  Dacarbazine (JAN/USP/INN)  <JP/US>
- D07772  Dacarbazine citrate

Comment:
- ATC code: L01AX04
